Organism: Homo sapiens
Source: UniProt family, family

Members (4):
- BAP1, UCHL1, UCHL3, UCHL5

Category: Peptidase C12